Organism: Homo sapiens
Source: UniProt tissue, tissue

Members (25):
1. AP2A1, ARMC12, BPIFA4P, CCN4, CEMIP, CLCA2, DOK1, ENOX1, ING1, KDM5B, KIF15, LRRC26, MMP17, PASD1, PPP1R14C, PRDM14, PRICKLE4, PXDN, RAB25, SAMD9L, SCGB2A2, SUSD2, TFF1, UHRF1, XAGE1B

Category: Breast cancer